BioModels MODEL1703060000: Ahmad2017 - Genome-scale metabolic model (iGT736) of Geobacillus thermoglucosidasius (C56-YS93) (part 3 of 5)

Ahmad2017 - Genome-scale metabolic model (iGT736) of Geobacillus thermoglucosidasius (C56-YS93)
This model is described in the article:
A Genome Scale Model of Geobacillus thermoglucosidasius (C56-YS93) reveals its biotechnological potential on rice straw hydrolysate
Ahmad Ahmada, Hassan B. Hartmanb, S. Krishnakumara, David A. Fellb, Mark G. Poolmanb, Shireesh Srivastavaa
Journal of Biotechnology
Abstract:
Rice straw is a major crop residue which is burnt in many countries, creating significant air pollution. Thus, alternative routes for disposal of rice straw are needed. Biotechnological treatment of rice straw hydrolysate has potential to convert this agriculture waste into valuable biofuel(s) and platform chemicals. Geobacillus thermoglucosidasius is a thermophile with properties specially suited for use as a biocatalyst in lignocellulosic bioprocesses, such as high optimal temperature and tolerance to high levels of ethanol. However, the capabilities of Geobacillus thermoglucosidasius to utilize sugars in rice straw hydrolysate for making bioethanol and other platform chemicals have not been fully explored. In this work, we have created a genome scale metabolic model (denoted iGT736) of the organism containing 736 gene products, 1159 reactions and 1163 metabolites. The model was validated both by purely theoretical approaches and by comparing the behaviour of the model to previously published experimental results. The model was then used to determine the yields of a variety of platform chemicals from glucose and xylose — two primary sugars in rice straw hydrolysate. A comparison with results from a model of Escherichia coli shows that Geobacillus thermoglucosidasius is capable of producing a wider range of products, and that for the products also produced by Escherichia coli, the yields are comparable. We also discuss strategies to utilise arabinose, a minor component of rice straw hydrolysate, and propose additional reactions to lead to the synthesis of xylitol, not currently produced by Geobacillus thermoglucosidasius. Our results provide additional motivation for the current exploration of the industrial potential of Geobacillus thermoglucosidasius and we make our model publicly available to aid the development of metabolic engineering strategies for this organism.

32. 2-DEHYDROPANTOATE-REDUCT-RXN: NADPH + PROTON + 2-DEHYDROPANTOATE => L-PANTOATE + NADP
33. 2-ISOPROPYLMALATESYN-RXN: 2-KETO-ISOVALERATE + WATER + ACETYL-COA <=> PROTON + 3-CARBOXY-3-HYDROXY-ISOCAPROATE + CO-A
34. 2-METHYLACYL-COA-DEHYDROGENASE-RXN: 2-METHYL-BUTYRYL-COA + ETF-Oxidized <=> CPD-1083 + ETF-Reduced
35. 2-OXOGLUTARATE-SYNTHASE-RXN: 2 Oxidized-ferredoxins + 2-KETOGLUTARATE + CO-A <=> SUC-COA + 2 Reduced-ferredoxins + CARBON-DIOXIDE + PROTON
36. 2-OXOPENT-4-ENOATE-HYDRATASE-RXN: WATER + OXOPENTENOATE <=> 4-HYDROXY-2-KETOVALERATE
37. 2.1.1.130-RXN: DIHYDROSIROHYDROCHLORIN + S-ADENOSYLMETHIONINE => PROTON + ADENOSYL-HOMO-CYS + CPD-642
38. 2.1.1.131-RXN: CPD-643 + S-ADENOSYLMETHIONINE => 2 PROTON + CPD-651 + ADENOSYL-HOMO-CYS
39. 2.1.1.132-RXN: CPD-679 + 2 S-ADENOSYLMETHIONINE => PROTON + CARBON-DIOXIDE + 2 ADENOSYL-HOMO-CYS + CPD-686
40. 2.1.1.133-RXN: CPD-651 + S-ADENOSYLMETHIONINE => CPD-662 + ADENOSYL-HOMO-CYS + PROTON
41. 2.1.1.151-RXN: COBALT-SIROHYDROCHLORIN + S-ADENOSYLMETHIONINE => PROTON + COBALT-FACTOR-III + ADENOSYL-HOMO-CYS
42. 2.3.1.157-RXN: GLUCOSAMINE-1P + ACETYL-COA <=> CO-A + N-ACETYL-D-GLUCOSAMINE-1-P + PROTON
43. 2.3.1.168-RXN: CO-A + BCAA-dehydrogenase-2MP-DH-lipoyl => BCAA-dehydrogenase-DH-lipoyl + ISOBUTYRYL-COA
44. 2.3.1.89-RXN: ACETYL-COA + DELTA1-PIPERIDEINE-2-6-DICARBOXYLATE => CO-A + N-ACETYL-L-2-AMINO-6-OXO-PIMELATE
45. 2.5.1.19-RXN: PHOSPHO-ENOL-PYRUVATE + SHIKIMATE-5P <=> 3-ENOLPYRUVYL-SHIKIMATE-5P + Pi
46. 2.5.1.41-RXN: GERANYLGERANYL-PP + SN-GLYCEROL-1-PHOSPHATE => PPI + SN-GERANYLGERANYLGLYCERYL-1-PHOSPHATE
47. 2.5.1.43-RXN: 3 S-ADENOSYLMETHIONINE <=> 3 PROTON + CPD-463 + 3 5-METHYLTHIOADENOSINE
48. 2.5.1.64-RXN: PROTON + ISOCHORISMATE + 2-KETOGLUTARATE <=> CPD-9924 + CARBON-DIOXIDE
49. 2.6.1.22-RXN: 2-KETOGLUTARATE + CPD-466 <=> GLT + CH3-MALONATE-S-ALD
50. 2.6.1.50-RXN: CPD-14808 + GLN => 2-KETO-GLUTARAMATE + CPD-1105
51. 2.7.1.148-RXN: ATP + 4-CYTIDINE-5-DIPHOSPHO-2-C <=> 2-PHOSPHO-4-CYTIDINE-5-DIPHOSPHO-2-C-MET + PROTON + ADP
52. 2.7.1.156-RXN: ADENOSYLCOBINAMIDE + Purine-ribonucleosides-5-PPP => Purine-ribonucleosides-5-PP + ADENOSYLCOBINAMIDE-P + PROTON
53. 2.7.7.13-RXN: GTP + PROTON + MANNOSE-1P => PPI + GDP-MANNOSE
54. 2.7.7.34-RXN: GTP + PROTON + GLC-1-P => PPI + GDP-D-GLUCOSE
55. 2.7.7.39-RXN: GLYCEROL-3P + CTP + PROTON <=> PPI + CPD-606
56. 2.7.7.60-RXN: PROTON + CTP + 2-C-METHYL-D-ERYTHRITOL-4-PHOSPHATE <=> PPI + 4-CYTIDINE-5-DIPHOSPHO-2-C
57. 2.7.8.6-RXN: CPD-9646 + CPD-14553 => CPD-191 + UMP
58. 2.8.3.9-RXN: BUTYRYL-COA + 3-KETOBUTYRATE <=> ACETOACETYL-COA + BUTYRIC_ACID
59. 24-DIAMINOPENTANOATE-DEHYDROGENASE-RXN-(NAD): NAD + 24DINH2-PENTANOATE + WATER <=> NADH + PROTON + AMMONIUM + CPD-299
60. 24-DIAMINOPENTANOATE-DEHYDROGENASE-RXN-(NADP): WATER + 24DINH2-PENTANOATE + NADP <=> PROTON + AMMONIUM + NADPH + CPD-299
61. 2KETO-4METHYL-PENTANOATE-DEHYDROG-RXN: NAD + 2K-4CH3-PENTANOATE + CO-A <=> NADH + ISOVALERYL-COA + CARBON-DIOXIDE
62. 2OXOGLUTARATEDEH-RXN: NAD + 2-KETOGLUTARATE + CO-A => NADH + SUC-COA + CARBON-DIOXIDE
63. 2PGADEHYDRAT-RXN: 2-PG <=> PHOSPHO-ENOL-PYRUVATE
64. 2TRANSKETO-RXN: XYLULOSE-5-PHOSPHATE + ERYTHROSE-4P <=> FRUCTOSE-6P + GAP
65. 3-CH3-2-OXOBUTANOATE-OH-CH3-XFER-RXN: WATER + METHYLENE-THF + 2-KETO-ISOVALERATE <=> 2-DEHYDROPANTOATE + THF
66. 3-DEHYDROQUINATE-DEHYDRATASE-RXN: DEHYDROQUINATE <=> WATER + 3-DEHYDRO-SHIKIMATE
67. 3-DEHYDROQUINATE-SYNTHASE-RXN: 3-DEOXY-D-ARABINO-HEPTULOSONATE-7-P <=> DEHYDROQUINATE + Pi
68. 3-HYDROXBUTYRYL-COA-DEHYDRATASE-RXN: CPD-650 <=> WATER + CROTONYL-COA
69. 3-HYDROXYBUTYRYL-COA-DEHYDROGENASE-RXN: NADPH + ACETOACETYL-COA + PROTON => NADP + S-3-HYDROXYBUTANOYL-COA
70. 3-HYDROXYISOBUTYRATE-DEHYDROGENASE-RXN: NAD + CPD-12175 <=> PROTON + NADH + CH3-MALONATE-S-ALD
71. 3-ISOPROPYLMALDEHYDROG-RXN: 2-D-THREO-HYDROXY-3-CARBOXY-ISOCAPROATE + NAD <=> NADH + CPD-7100 + PROTON
72. 3-ISOPROPYLMALISOM-RXN: 3-CARBOXY-3-HYDROXY-ISOCAPROATE <=> WATER + CPD-9451
73. 3.1.1.64-RXN: CHOCOLA_A <=> CPD-13524 + PALMITATE
74. 3.2.1.10-RXN: CPD-1243 <=> 2 GLC
75. 3.4.17.14-RXN: C3 + WATER => CPD-12258 + D-ALANINE
76. 3.5.1.80-RXN: WATER + N-ACETYL-D-GALACTOSAMINE-6-PHOSPHATE => D-GALACTOSAMINE-6-PHOSPHATE + ACET
77. 3.6.1.17-RXN: CPD-609 <=> GTP + GMP
78. 3.7.1.8-RXN: WATER + CPD-14298 => PROTON + OXOPENTENOATE + BENZOATE
79. 325-BISPHOSPHATE-NUCLEOTIDASE-RXN: 3-5-ADP + WATER => AMP + Pi
80. 4-HYDROXYBUTYRATE-DEHYDROGENASE-RXN: 4-HYDROXY-BUTYRATE + NAD <=> PROTON + NADH + SUCC-S-ALD
81. 4-NITROPHENYLPHOSPHATASE-RXN: CPD-194 <=> P-NITROPHENOL + Pi
82. 4.1.1.81-RXN: L-THREONINE-O-3-PHOSPHATE + PROTON => CARBON-DIOXIDE + R-1-AMINOPROPAN-2-YL-PHOSPHATE
83. 4.1.2.29-RXN: CPD-645 => DIHYDROXY-ACETONE-PHOSPHATE + MALONATE-S-ALD
84. 4.2.1.59-RXN: 3-Hydroxy-octanoyl-ACPs <=> WATER + 2-Octenoyl-ACPs
85. 4.3.1.14-RXN: CPD-672 <=> CROTONYL-COA + AMMONIUM
86. 4.3.1.17-RXN: SER => PYRUVATE + AMMONIUM
87. 4.3.1.4-RXN: CPD-671 + 2 PROTON <=> 5-10-METHENYL-THF + AMMONIUM
88. 4.4.1.14-RXN: S-ADENOSYLMETHIONINE <=> PROTON + CPD-68 + 5-METHYLTHIOADENOSINE
89. 4.99.1.3-RXN: SIROHYDROCHLORIN + CO+2 <=> COBALT-SIROHYDROCHLORIN + 2 PROTON
90. 5-AMINOLEVULINIC-ACID-SYNTHASE-RXN: SUC-COA + GLY + PROTON <=> CARBON-DIOXIDE + 5-AMINO-LEVULINATE + CO-A
91. 5-FORMYL-THF-CYCLO-LIGASE-RXN: 5-FORMYL-THF + ATP => 5-10-METHENYL-THF + Pi + ADP
92. 5-METHYLTHIORIBOSE-KINASE-RXN: CPD-560 + ATP <=> PROTON + CPD-444 + ADP
93. 5.1.1.11-RXN: PHE + ATP <=> AMP + PPI + CPD-216
94. 5.1.99.4-RXN: S-2-METHYLACYL-COA <=> R-2-METHYLACYL-COA
95. 5.3.1.23-RXN: CPD-444 <=> CPD-1063
96. 5.3.3.10-RXN: CPD-784 <=> CPD-785
97. 5.4.1.2-RXN: PROTON + CPD-686 => CPD-687
98. 5.4.2.10-RXN: GLUCOSAMINE-1P <=> CPD-13469
99. 6-PHOSPHO-BETA-GLUCOSIDASE-RXN: WATER + CPD-507 => GLC + GLC-6-P
100. 6.3.2.10-RXN: D-ALA-D-ALA + CPD-209 + ATP => ADP + PROTON + C3 + Pi
101. 6.3.2.7-RXN: LYS + UDP-AA-GLUTAMATE + ATP => ADP + CPD-209 + PROTON + Pi
102. 6.3.4.11-RXN: BIOTIN + ATP + Apo-3-methylcrotonoyl-CoA-carbon-dioxide => PPI + AMP + 3-methylcrotonoyl-CoA-carbon-dioxide
103. 6.3.4.16-RXN: CARBON-DIOXIDE + AMMONIUM + 2 ATP => 2 ADP + CARBAMOYL-P + Pi
104. 6.4.1.6-RXN: CARBON-DIOXIDE + 2 WATER + ATP + ACETONE => 3 PROTON + AMP + 2 Pi + 3-KETOBUTYRATE
105. 6PFRUCTPHOS-RXN: FRUCTOSE-6P + ATP => FRUCTOSE-16-DIPHOSPHATE + ADP
106. 6PGLUCONDEHYDROG-RXN-(NAD): CPD-2961 + NAD <=> RIBULOSE-5P + NADH + CARBON-DIOXIDE
107. 6PGLUCONOLACT-RXN: WATER + D-6-P-GLUCONO-DELTA-LACTONE => CPD-2961 + PROTON
108. 7KAPSYN-RXN: CPD-558 + PROTON + L-ALPHA-ALANINE => CARBON-DIOXIDE + CO-A + 8-AMINO-7-OXONONANOATE
109. ACETALD-DEHYDROG-RXN: CO-A + NAD + ACETALD <=> NADH + ACETYL-COA
110. ACETATE--COA-LIGASE-RXN: ATP + CO-A + ACET => PPI + ACETYL-COA + AMP
111. ACETATEKIN-RXN: ACETYL-P + ADP <=> ATP + ACET
112. ACETOACETATE--COA-LIGASE-RXN: ATP + CO-A + 3-KETOBUTYRATE <=> ACETOACETYL-COA + PPI + AMP
113. ACETOACETYL-COA-TRANSFER-RXN: 3-KETOBUTYRATE + ACETYL-COA <=> ACETOACETYL-COA + ACET
114. ACETOLACTREDUCTOISOM-RXN: CPD-13357 + NADP <=> NADPH + 2-ACETO-LACTATE
115. ACETOLACTSYN-RXN: 2 PYRUVATE <=> CARBON-DIOXIDE + 2-ACETO-LACTATE
116. ACETOOHBUTREDUCTOISOM-RXN: NADPH + 2-ACETO-2-HYDROXY-BUTYRATE + PROTON => NADP + 1-KETO-2-METHYLVALERATE
117. ACETOOHBUTSYN-RXN: 2-OXOBUTANOATE + PYRUVATE + PROTON <=> 2-ACETO-2-HYDROXY-BUTYRATE + CARBON-DIOXIDE
118. ACETYL-COA-ACETYLTRANSFER-RXN: CO-A + ACETOACETYL-COA <=> 2 ACETYL-COA
119. ACETYL-COA-CARBOXYLTRANSFER-RXN: ATP + HCO3 + ACETYL-COA => MALONYL-COA + ADP + PROTON + Pi
120. ACETYL-COA-HYDROLASE-RXN: WATER + ACETYL-COA => CO-A + PROTON + ACET
121. ACETYLGLUTKIN-RXN: ATP + ACETYL-GLU <=> N-ACETYL-GLUTAMYL-P + ADP
122. ACETYLHOMOSER-CYS-RXN: HS + CPD-667 <=> HOMO-CYS + PROTON + ACET
123. ACETYLORNDEACET-RXN: N-ALPHA-ACETYLORNITHINE => ACET + L-ORNITHINE
124. ACETYLORNTRANSAM-RXN: 2-KETOGLUTARATE + N-ALPHA-ACETYLORNITHINE <=> CPD-469 + GLT
125. ACONITATEDEHYDR-RXN: CIT <=> WATER + CIS-ACONITATE
126. ACONITATEHYDR-RXN: CIS-ACONITATE <=> THREO-DS-ISO-CITRATE
127. ACSERLY-RXN: HS + ACETYLSERINE <=> CYS + PROTON + ACET
128. ACYLNEURAMINATE-CYTIDYLYLTRANSFERASE-RXN: CTP + N-ACETYLNEURAMINATE <=> PPI + CMP-N-ACETYL-NEURAMINATE
129. ADCLY-RXN: 4-AMINO-4-DEOXYCHORISMATE <=> PYRUVATE + P-AMINO-BENZOATE + PROTON
130. ADENINE-DEAMINASE-RXN: WATER + ADENINE + PROTON <=> AMMONIUM + HYPOXANTHINE
131. ADENOSYLHOMOCYSTEINE-NUCLEOSIDASE-RXN: WATER + ADENOSYL-HOMO-CYS => CPD-564 + ADENINE
132. ADENPHOSPHOR-RXN: ADENOSINE + Pi <=> RIBOSE-1P + ADENINE
133. ADENPRIBOSYLTRAN-RXN: PRPP + ADENINE => AMP + PPI
134. ADENYL-KIN-RXN: AMP + ATP <=> 2 ADP
135. ADENYLATECYC-RXN: ATP => PPI + CAMP
136. ADENYLOSUCCINATE-SYNTHASE-RXN: L-ASPARTATE + GTP + IMP => GDP + 2 PROTON + Pi + ADENYLOSUCC
137. ADENYLYLSULFKIN-RXN: APS + ATP <=> PAPS + ADP + PROTON
138. ADPREDUCT-RXN: WATER + DADP + Ox-Thioredoxin <=> Red-Thioredoxin + ADP
139. AGMATIN-RXN: WATER + AGMATHINE <=> PUTRESCINE + UREA
140. AICARSYN-RXN: P-RIBOSYL-4-SUCCCARB-AMINOIMIDAZOLE <=> FUM + AICAR
141. AICARTRANSFORM-RXN: 10-FORMYL-THF + AICAR <=> PHOSPHORIBOSYL-FORMAMIDO-CARBOXAMIDE + THF
142. AIRCARBOXY-RXN: 5-PHOSPHORIBOSYL-5-AMINOIMIDAZOLE + CARBON-DIOXIDE => PHOSPHORIBOSYL-CARBOXY-AMINOIMIDAZOLE + 2 PROTON
143. AIRS-RXN: ATP + 5-PHOSPHORIBOSYL-N-FORMYLGLYCINEAMIDINE => ADP + PROTON + 5-PHOSPHORIBOSYL-5-AMINOIMIDAZOLE + Pi
144. AKPTHIOL-RXN: CO-A + CPD-299 <=> ACETYL-COA + D-ALANINE
145. ALANINE-DEHYDROGENASE-RXN: NAD + WATER + L-ALPHA-ALANINE => NADH + PYRUVATE + PROTON + AMMONIUM
146. ALARACECAT-RXN: L-ALPHA-ALANINE <=> D-ALANINE
147. ALCOHOL-DEHYDROG-RXN: ETOH + NAD <=> NADH + ACETALD
148. ALLOPHANATE-HYDROLASE-RXN: CPD-578 => 2 AMMONIUM + 2 CARBON-DIOXIDE
149. ALPHAGALACTOSID-RXN: WATER + MELIBIOSE => GLC + GALACTOSE
150. ALTRODEHYDRAT-RXN: D-ALTRONATE <=> WATER + 2-DEHYDRO-3-DEOXY-D-GLUCONATE
151. AMP-DEPHOSPHORYLATION-RXN: WATER + AMP => Pi + ADENOSINE
152. AMPSYN-RXN: ADENYLOSUCC <=> AMP + FUM
153. AMYLOMALT-RXN: GLC + MALTOTETRAOSE <=> MALTOTRIOSE + MALTOSE
154. ANTHRANSYN-RXN: CHORISMATE + GLN <=> ANTHRANILATE + PYRUVATE + PROTON + GLT
155. ARABINOSE_tx: x_ARABINOSE => L-arabinopyranose
156. ARG-OXIDATION-RXN: WATER + ARG + OXYGEN-MOLECULE => AMMONIUM + HYDROGEN-PEROXIDE + CPD-824
157. ARGDECARBOX-RXN: ARG <=> AGMATHINE + CARBON-DIOXIDE
158. ARGINASE-RXN: WATER + ARG <=> UREA + L-ORNITHINE
159. ARGSUCCINLYA-RXN: L-ARGININO-SUCCINATE <=> FUM + ARG
160. ARGSUCCINSYN-RXN: L-ASPARTATE + L-CITRULLINE + ATP => PPI + L-ARGININO-SUCCINATE + PROTON + AMP
161. ASNSYNB-RXN: L-ASPARTATE + GLN + WATER + ATP => PPI + PROTON + AMP + GLT + ASN
162. ASPAMINOTRANS-RXN: OXALACETIC_ACID + GLT => L-ASPARTATE + 2-KETOGLUTARATE
163. ASPARAGHYD-RXN: WATER + ASN => L-ASPARTATE + AMMONIUM
164. ASPARTATE-RACEMASE-RXN: L-ASPARTATE <=> CPD-302
165. ASPARTATE-SEMIALDEHYDE-DEHYDROGENASE-RXN: PROTON + NADPH + L-BETA-ASPARTYL-P => NADP + L-ASPARTATE-SEMIALDEHYDE + Pi
166. ASPARTATEKIN-RXN: L-ASPARTATE + ATP <=> L-BETA-ASPARTYL-P + ADP
167. ASPCARBTRANS-RXN: L-ASPARTATE + CARBAMOYL-P <=> CARBAMYUL-L-ASPARTATE + Pi
168. ASPDECARBOX-RXN: L-ASPARTATE + PROTON => B-ALANINE + CARBON-DIOXIDE
169. ATPPHOSPHORIBOSYLTRANS-RXN: PRPP + ATP <=> PHOSPHORIBOSYL-ATP + PPI
170. ATPSynth: ADP + 4 PROTON_p + Pi => WATER + 3 PROTON_i + ATP
171. ATP_tx: ATP => x_ATP
172. ATPase: ATP => Pi + ADP
173. AcCoA_tx: ACETYL-COA => x_AcCoa
174. Ac_tx: ACET => x_ACETATE
175. Ala_tx: L-ALPHA-ALANINE => x_ALA
176. AraDeg: L-arabinopyranose + ATP => RIBULOSE-5P + ADP
177. Arg_tx: ARG => x_ARG
178. Asn_tx: ASN => x_ASN
179. Asp_tx: L-ASPARTATE => x_ASP
180. BADH-RXN: NAD + BETAINE_ALDEHYDE + WATER <=> NADH + 2 PROTON + BETAINE
181. BENZALDEHYDE-DEHYDROGENASE-NAD+-RXN: BENZALDEHYDE + NAD <=> NADH + BENZOATE
182. BENZALDEHYDE-DEHYDROGENASE-NADP+-RXN: WATER + NADP + BENZALDEHYDE => 2 PROTON + NADPH + BENZOATE
183. BETA-LYSINE-56-AMINOMUTASE-RXN: CPD-233 <=> CPD-1067
184. BETA-UREIDOPROPIONASE-RXN: 2 PROTON + WATER + 3-UREIDO-PROPIONATE <=> AMMONIUM + CARBON-DIOXIDE + B-ALANINE
185. BISPHOSPHOGLYCERATE-PHOSPHATASE-RXN: WATER + 23-DIPHOSPHOGLYCERATE => G3P + Pi
186. BRANCHED-CHAINAMINOTRANSFERILEU-RXN: ILE + 2-KETOGLUTARATE <=> GLT + 2-KETO-3-METHYL-VALERATE
187. BRANCHED-CHAINAMINOTRANSFERLEU-RXN: LEU + 2-KETOGLUTARATE <=> 2K-4CH3-PENTANOATE + GLT
188. BRANCHED-CHAINAMINOTRANSFERVAL-RXN: 2-KETOGLUTARATE + VAL <=> 2-KETO-ISOVALERATE + GLT
189. BTUR2-RXN: ATP + COBINAMIDE <=> ADENOSYLCOBINAMIDE + P3I
190. BUTYRATE-KINASE-RXN: BUTYRYL-P + ADP => BUTYRIC_ACID + ATP
191. BUTYRYL-COA-DEHYDROGENASE-RXN: BUTYRYL-COA + ETF-Oxidized <=> ETF-Reduced + CROTONYL-COA
192. But_tx: BUTANAL => x_Butanal
193. Butanal_dh: NADPH + BUTYRYL-COA => CO-A + NADP + BUTANAL
194. CAFFEOYL-COA-O-METHYLTRANSFERASE-RXN: CAFFEOYL-COA + S-ADENOSYLMETHIONINE => FERULOYL-COA + PROTON + ADENOSYL-HOMO-CYS
195. CARBAMATE-KINASE-RXN: CARBAMOYL-P + ADP => CARBON-DIOXIDE + ATP + AMMONIUM
196. CARBODEHYDRAT-RXN: H2CO3 <=> CARBON-DIOXIDE
197. CARBON-MONOXIDE-DEHYDROGENASE-RXN: WATER + CARBON-MONOXIDE + NAD <=> NADH + CARBON-DIOXIDE
198. CARBOXY-OXOHEPT-ENEDIOATE-DECARBOXY-RXN: PROTON + CPD-785 => CARBON-DIOXIDE + CPD-787
199. CARBPSYN-RXN: GLN + HCO3 + 2 ATP <=> 2 ADP + CARBAMOYL-P + Pi + GLT
200. CATAL-RXN: 2 HYDROGEN-PEROXIDE => OXYGEN-MOLECULE
201. CATECHOL-2-3-DIOXYGENASE-RXN: CPD-111 + OXYGEN-MOLECULE => 2H6OH2-4DIENOATE + PROTON
202. CATECHOL-23-DIOXYGENASE-RXN: CATECHOL + OXYGEN-MOLECULE => CPD-14965 + PROTON
203. CDPKIN-RXN: CDP + ATP => CTP + ADP
204. CDPREDUCT-RXN: Red-Thioredoxin + CDP => WATER + Ox-Thioredoxin + DCDP
205. CDPdag_15iso_synth: CTP + PA_15iso <=> CDPdag_15iso + PPI
206. CDPdag_16_synth: PA + CTP <=> PPI + CDPdag
207. CDPdag_16iso_synth: PA_16iso + CTP <=> CDPdag_16iso + PPI
208. CDPdag_17iso_synth: CTP + PA_17iso <=> PPI + CDPdag_17iso
209. CHORISMATE-SYNTHASE-RXN: 3-ENOLPYRUVYL-SHIKIMATE-5P <=> Pi + CHORISMATE
210. CHORISMATEMUT-RXN: CHORISMATE <=> PREPHENATE
211. CITSYN-RXN: OXALACETIC_ACID + ACETYL-COA => CO-A + CIT
212. CIT_tx: CIT => x_CIT
213. CLPN_15iso_synth: 2 PG_15iso <=> CLPN_15iso + GLYCEROL
214. CLPN_16_synth: 2 PG <=> CLPN + GLYCEROL
215. CLPN_16iso_synth: 2 PG_16iso <=> CLPN_16iso + GLYCEROL
216. CLPN_17iso_synth: 2 PG_17iso <=> CLPN_17iso + GLYCEROL
217. CO2_tx: CARBON-DIOXIDE => x_CO2
218. COA-DISULFIDE-REDUCTASE-NADH-RXN-(NAD): 2 CO-A + NAD => CPD-317 + NADH + PROTON
219. COA-DISULFIDE-REDUCTASE-NADH-RXN-(NADP): 2 CO-A + NADP => CPD-317 + NADPH + PROTON
220. COBALADENOSYLTRANS-RXN: COB-I-ALAMIN + ATP <=> P3I + ADENOSYLCOBALAMIN
221. COBINAMIDEKIN-RXN: ADENOSYLCOBINAMIDE + ATP => PROTON + ADP + ADENOSYLCOBINAMIDE-P
222. COBINPGUANYLYLTRANS-RXN: GTP + ADENOSYLCOBINAMIDE-P + PROTON <=> PPI + ADENOSYLCOBINAMIDE-GDP
223. CTPSYN-RXN: GLN + UTP + ATP => CTP + ADP + Pi + GLT
224. CTP_tx: CTP => x_CTP
225. CYSTATHIONINE-BETA-LYASE-RXN: L-CYSTATHIONINE => HOMO-CYS + PYRUVATE + AMMONIUM
226. CYSTHIOCYS-RXN: WATER + CYSTINE <=> THIOCYSTEINE + PYRUVATE + AMMONIUM
227. CYTIDEAM-RXN: WATER + PROTON + DEOXYCYTIDINE <=> DEOXYURIDINE + AMMONIUM
228. CYTIDEAM2-RXN: CYTIDINE + WATER + PROTON <=> AMMONIUM + URIDINE
229. CYTIDINEKIN-RXN: GTP + CYTIDINE <=> GDP + CMP
230. CYTIKIN-RXN: CYTIDINE + ATP => ADP + CMP
231. CYTOCHROME-C3-HYDROGENASE-RXN: 2 HYDROGEN-MOLECULE + Cytochromes-c3-Oxidized => Cytochromes-c3-Reduced + 2 PROTON
232. Cys_tx: CYS => x_CYS
233. Cytochrome_c_oxidase: 2 PROTON_i + CPD-9956 + 0.5 OXYGEN-MOLECULE => WATER + 2 PROTON_p + UBIQUINONE-8
234. D-ALANINE-AMINOTRANSFERASE-RXN: 2-KETOGLUTARATE + D-ALANINE <=> D-GLT + PYRUVATE
235. D-LACTATE-DEHYDROGENASE-CYTOCHROME-RXN: L-LACTATE + 2 Cytochromes-C-Oxidized => 2 Cytochromes-C-Reduced + PYRUVATE
236. D-PPENTOMUT-RXN: DEOXY-D-RIBOSE-1-PHOSPHATE <=> DEOXY-RIBOSE-5P
237. D-XYLULOSE-REDUCTASE-RXN: NAD + XYLITOL <=> D-XYLULOSE + PROTON + NADH
238. DADPKIN-RXN: ATP + DADP <=> DATP + ADP
239. DAHPSYN-RXN: WATER + PHOSPHO-ENOL-PYRUVATE + ERYTHROSE-4P <=> Pi + 3-DEOXY-D-ARABINO-HEPTULOSONATE-7-P
240. DAPASYN-RXN: S-ADENOSYLMETHIONINE + 8-AMINO-7-OXONONANOATE <=> S-ADENOSYL-4-METHYLTHIO-2-OXOBUTANOATE + DIAMINONONANOATE
241. DCDPKIN-RXN: ATP + DCDP <=> DCTP + ADP
242. DCTP-PYROPHOSPHATASE-RXN: WATER + DCTP => PPI + DCMP + PROTON
243. DEOXYADENOSINE-KINASE-RXN: DEOXYADENOSINE + ATP => DAMP + ADP
244. DEOXYADENPHOSPHOR-RXN: Pi + DEOXYADENOSINE <=> DEOXY-D-RIBOSE-1-PHOSPHATE + ADENINE
245. DEOXYADENYLATE-KINASE-RXN: DAMP + ATP => ADP + DADP
246. DEOXYGLUCONOKIN-RXN: ATP + 2-DEHYDRO-3-DEOXY-D-GLUCONATE <=> 2-KETO-3-DEOXY-6-P-GLUCONATE + PROTON + ADP
247. DEOXYGUANOSINE-KINASE-RXN: DEOXYGUANOSINE + ATP <=> DGMP + PROTON + ADP
248. DEOXYGUANPHOSPHOR-RXN: DEOXYGUANOSINE + Pi <=> DEOXY-D-RIBOSE-1-PHOSPHATE + GUANINE
249. DEOXYINOPHOSPHOR-RXN: DEOXYINOSINE + Pi <=> DEOXY-D-RIBOSE-1-PHOSPHATE + HYPOXANTHINE
250. DEOXYRIBOSE-P-ALD-RXN: DEOXY-RIBOSE-5P <=> GAP + ACETALD
251. DEPHOSPHOCOAKIN-RXN: ATP + DEPHOSPHO-COA <=> CO-A + PROTON + ADP
252. DETHIOBIOTIN-SYN-RXN: CARBON-DIOXIDE + ATP + DIAMINONONANOATE => ADP + DETHIOBIOTIN + 3 PROTON + Pi
253. DGDPKIN-RXN: DGDP + ATP <=> DGTP + ADP
254. DGR_15iso_tx: DGR_15iso => x_DGR_15iso
255. DGR_16iso_tx: DGR_16iso => x_DGR_16iso
256. DGR_17iso_tx: DGR_17iso => x_DGR_17iso
257. DGR_tx: DGR => x_DGR
258. DHBAMPLIG-RXN: PROTON + 2-3-DIHYDROXYBENZOATE + ATP => CPD-62 + PPI
259. DHBDEHYD-RXN: DIHYDRO-DIOH-BENZOATE + NAD <=> PROTON + NADH + 2-3-DIHYDROXYBENZOATE
260. DHSHIKIMATE-DEHYDRO-RXN: 3-DEHYDRO-SHIKIMATE <=> WATER + 3-4-DIHYDROXYBENZOATE
261. DIAMINOPIMDECARB-RXN: MESO-DIAMINOPIMELATE + PROTON <=> CARBON-DIOXIDE + LYS
262. DIAMINOPIMEPIM-RXN: LL-DIAMINOPIMELATE <=> MESO-DIAMINOPIMELATE
263. DIENOYLCOAREDUCT-RXN: T2-DECENOYL-COA + NADP => NADPH + PROTON + T2-C4-DECADIENYL-COA
264. DIHYDLIPACETRANS-RXN: ACETYL-COA + DIHYDROLIPOAMIDE <=> CO-A + S-ACETYLDIHYDROLIPOAMIDE
265. DIHYDRODIPICSYN-RXN: PYRUVATE + L-ASPARTATE-SEMIALDEHYDE <=> WATER + CPD-14443 + PROTON
266. DIHYDROFOLATEREDUCT-RXN: NADPH + DIHYDROFOLATE + PROTON => NADP + THF
267. DIHYDROFOLATESYNTH-RXN: 7-8-DIHYDROPTEROATE + ATP + GLT => DIHYDROFOLATE + ADP + PROTON + Pi
268. DIHYDRONEOPTERIN-MONO-P-DEPHOS-RXN: DIHYDRONEOPTERIN-P + WATER <=> DIHYDRO-NEO-PTERIN + Pi
269. DIHYDROOROT-RXN: DI-H-OROTATE <=> CARBAMYUL-L-ASPARTATE
270. DIHYDROPYRIMIDINASE-RXN: WATER + DI-H-URACIL <=> PROTON + 3-UREIDO-PROPIONATE
271. DIHYDROXYISOVALDEHYDRAT-RXN: CPD-13357 <=> WATER + 2-KETO-ISOVALERATE
272. DIHYDROXYMETVALDEHYDRAT-RXN: 1-KETO-2-METHYLVALERATE <=> WATER + 2-KETO-3-METHYL-VALERATE
273. DIMETHUROPORDEHYDROG-RXN: DIHYDROSIROHYDROCHLORIN + NAD <=> SIROHYDROCHLORIN + NADH + 2 PROTON
274. DIOHBUTANONEPSYN-RXN: RIBULOSE-5P <=> FORMATE + PROTON + DIHYDROXY-BUTANONE-P
275. DMBPPRIBOSYLTRANS-RXN: NICOTINATE_NUCLEOTIDE + DIMETHYLBENZIMIDAZOLE <=> NIACINE + PROTON + ALPHA-RIBAZOLE-5-P
276. DMK-RXN: OCTAPRENYL-DIPHOSPHATE + PROTON + DIHYDROXYNAPHTHOATE => PPI + CPD-12117 + CARBON-DIOXIDE
277. DTDPDEHYDRHAMEPIM-RXN: DTDP-DEOH-DEOXY-GLUCOSE <=> DTDP-DEOH-DEOXY-MANNOSE
278. DTDPDEHYRHAMREDUCT-RXN: NADPH + DTDP-DEOH-DEOXY-MANNOSE + PROTON => NADP + DTDP-RHAMNOSE
279. DTDPGLUCDEHYDRAT-RXN: DTDP-D-GLUCOSE <=> WATER + DTDP-DEOH-DEOXY-GLUCOSE
280. DTDPGLUCOSEPP-RXN: PROTON + TTP + GLC-1-P <=> PPI + DTDP-D-GLUCOSE
281. DTDPKIN-RXN: TDP + ATP <=> TTP + ADP
282. DTMPKI-RXN: TMP + ATP <=> TDP + ADP
283. DUDPKIN-RXN: DUDP + ATP <=> ADP + DUTP
284. DURIDKI-RXN: DEOXYURIDINE + ATP <=> PROTON + DUMP + ADP
285. DXPREDISOM-RXN: NADP + 2-C-METHYL-D-ERYTHRITOL-4-PHOSPHATE <=> DEOXYXYLULOSE-5P + NADPH
286. DXS-RXN: PYRUVATE + PROTON + GAP <=> DEOXYXYLULOSE-5P + CARBON-DIOXIDE
287. ERYTH4PDEHYDROG-RXN: WATER + NAD + ERYTHROSE-4P <=> NADH + 2 PROTON + ERYTHRONATE-4P
288. ERYTHRON4PDEHYDROG-RXN: ERYTHRONATE-4P + NAD <=> NADH + 3OH-4P-OH-ALPHA-KETOBUTYRATE + PROTON
289. EtOH_tx: ETOH => x_ETHANOL
290. F16ALDOLASE-RXN: FRUCTOSE-16-DIPHOSPHATE <=> DIHYDROXY-ACETONE-PHOSPHATE + GAP
291. F16BDEPHOS-RXN: FRUCTOSE-16-DIPHOSPHATE + WATER => FRUCTOSE-6P + Pi
292. FADSYN-RXN: FMN + PROTON + ATP <=> PPI + FAD
293. FAD_tx: FAD => x_FAD
294. FERREDOXIN--NITRITE-REDUCTASE-RXN: NITRITE + 6 Reduced-ferredoxins => 6 Oxidized-ferredoxins + AMMONIUM
295. FGAMSYN-RXN: GLN + 5-P-RIBOSYL-N-FORMYLGLYCINEAMIDE + WATER + ATP => ADP + PROTON + 5-PHOSPHORIBOSYL-N-FORMYLGLYCINEAMIDINE + Pi + GLT
296. FHLMULTI-RXN: FORMATE + PROTON <=> HYDROGEN-MOLECULE + CARBON-DIOXIDE
297. FLAVONADPREDUCT-RXN: NADPH + Oxidized-flavodoxins <=> Reduced-flavodoxins + NADP
298. FORMAMIDASE-RXN: WATER + FORMAMIDE => FORMATE + AMMONIUM
299. FORMATETHFLIG-RXN: FORMATE + ATP + THF => 10-FORMYL-THF + ADP + Pi
300. FORMIMINOGLUTAMASE-RXN: WATER + N-FORMIMINO-L-GLUTAMATE <=> FORMAMIDE + GLT
301. FORMYLTHFDEFORMYL-RXN: 10-FORMYL-THF => FORMATE + THF
302. FPPSYN-RXN: GERANYL-PP + DELTA3-ISOPENTENYL-PP <=> PPI + FARNESYL-PP
303. FRUCTOKINASE-RXN: CPD-15382 + ATP => FRUCTOSE-6P + ADP
304. FUMHYDR-RXN: MAL <=> WATER + FUM
305. Formate_tx: FORMATE => x_FORMATE
306. GABATRANSAM-RXN: 4-AMINO-BUTYRATE + 2-KETOGLUTARATE <=> GLT + SUCC-S-ALD
307. GALACTURIDYLYLTRANS-RXN: GALACTOSE-1P + CPD-12575 <=> GLC-1-P + CPD-14553
308. GALACTUROISOM-RXN: CPD-15633 <=> D-TAGATURONATE
309. GALPMUT-RXN: CPD-14553 <=> UDP-D-GALACTO-14-FURANOSE
310. GAPOXNPHOSPHN-RXN: Pi + NAD + GAP <=> NADH + DPG
311. GART-RXN: 10-FORMYL-THF + 5-PHOSPHO-RIBOSYL-GLYCINEAMIDE <=> 5-P-RIBOSYL-N-FORMYLGLYCINEAMIDE + THF
312. GCVMULTI-RXN: NAD + GLY + THF => METHYLENE-THF + NADH + CARBON-DIOXIDE + AMMONIUM
313. GDPKIN-RXN: GDP + ATP <=> GTP + ADP
314. GDPPYPHOSKIN-RXN: GDP + ATP <=> AMP + GUANOSINE-5DP-3DP
315. GDPREDUCT-RXN: GDP + Red-Thioredoxin => WATER + DGDP + Ox-Thioredoxin
316. GLCNACPTRANS-RXN: UDP-N-ACETYL-D-GLUCOSAMINE + CPD-9646 <=> ACETYL-D-GLUCOSAMINYLDIPHOSPHO-UNDECAPRE + UMP
317. GLC_tx: x_GLC + PHOSPHO-ENOL-PYRUVATE => PYRUVATE + GLC-6-P
318. GLU6PDEHYDROG-RXN: NADP + GLC-6-P => NADPH + D-6-P-GLUCONO-DELTA-LACTONE
319. GLUC1PADENYLTRANS-RXN: PROTON + GLC-1-P + ATP <=> PPI + ADP-D-GLUCOSE
320. GLUC1PURIDYLTRANS-RXN: UTP + GLC-1-P <=> PPI + CPD-12575
321. GLUCISOM-RXN: GLC <=> CPD-15382
322. GLUCONOKIN-RXN: ATP + GLUCONATE <=> CPD-2961 + ADP
323. GLUCOSAMINE-6-P-DEAMIN-RXN: WATER + CPD-13469 <=> FRUCTOSE-6P + AMMONIUM
324. GLUCOSE-1-PHOSPHAT-RXN: GLC-1-P => GLC + Pi
325. GLUCUROISOM-RXN: CPD-15530 <=> FRUCTURONATE
326. GLUCURONATE-REDUCTASE-RXN: NADPH + CPD-15530 + PROTON => L-GULONATE + NADP
327. GLUTAMATE-DEHYDROGENASE-NADP+-RXN-(NAD): NAD + WATER + GLT <=> NADH + PROTON + AMMONIUM + 2-KETOGLUTARATE
328. GLUTAMATE-DEHYDROGENASE-NADP+-RXN-(NADP): WATER + NADP + GLT <=> PROTON + AMMONIUM + NADPH + 2-KETOGLUTARATE
329. GLUTAMATE-DEHYDROGENASE-RXN: GLT + NAD <=> NADH + 2-KETOGLUTARATE + AMMONIUM
330. GLUTAMATE-N-ACETYLTRANSFERASE-RXN: N-ALPHA-ACETYLORNITHINE + GLT => L-ORNITHINE + ACETYL-GLU
331. GLUTAMATE-SYNTHASE-FERREDOXIN-RXN: GLN + 2 Reduced-ferredoxins + 2-KETOGLUTARATE + 2 PROTON => 2 Oxidized-ferredoxins + 2 GLT
332. GLUTAMATESYN-RXN: GLN + PROTON + NADPH + 2-KETOGLUTARATE => NADP + 2 GLT
333. GLUTAMIDOTRANS-RXN: GLN + PHOSPHORIBULOSYL-FORMIMINO-AICAR-P <=> PROTON + AICAR + D-ERYTHRO-IMIDAZOLE-GLYCEROL-P + GLT
334. GLUTAMIN-RXN: GLN <=> GLT + AMMONIUM
335. GLUTAMINESYN-RXN: AMMONIUM + ATP + GLT => ADP + GLN + Pi
336. GLUTDECARBOX-RXN: GLT => 4-AMINO-BUTYRATE + CARBON-DIOXIDE
337. GLUTKIN-RXN: GLT + ATP <=> L-GLUTAMATE-5-P + ADP
338. GLUTRACE-RXN: GLT <=> D-GLT
339. GLUTSEMIALDEHYDROG-RXN: NADPH + L-GLUTAMATE-5-P + PROTON => NADP + L-GLUTAMATE_GAMMA-SEMIALDEHYDE + Pi
340. GLY3KIN-RXN: GLYCERATE + ATP => G3P + ADP + PROTON
341. GLYC3PDEHYDROGBIOSYN-RXN-(NAD): DIHYDROXY-ACETONE-PHOSPHATE + NADH => GLYCEROL-3P + NAD
342. GLYC3PDEHYDROGBIOSYN-RXN-(NADP): NADPH + DIHYDROXY-ACETONE-PHOSPHATE => NADP + GLYCEROL-3P
343. GLYCDEH-RXN: GLYCEROL + NAD <=> DIHYDROXYACETONE + NADH + PROTON
344. GLYCEROL-DEHYDRATASE-RXN: GLYCEROL <=> WATER + HYDROXYPROPANAL
345. GLYCEROL-KIN-RXN: ATP + GLYCEROL <=> PROTON + GLYCEROL-3P + ADP
346. GLYCERONE-KINASE-RXN: DIHYDROXYACETONE + ATP <=> DIHYDROXY-ACETONE-PHOSPHATE + ADP + PROTON
347. GLYCINE-FORMIMINOTRANSFERASE-RXN: N-FORMIMINO-GLYCINE + THF => CPD-671 + GLY
348. GLYCOGENSYN-RXN: ADP-D-GLUCOSE => ADP + Starch
349. GLYCOLALD-DEHYDROG-RXN: GLYCOLALDEHYDE + NAD => GLYCOLLATE + NADH
350. GLYCOLATE-REDUCTASE-RXN: GLYCOLLATE + NAD => PROTON + NADH + GLYOX
351. GLYOHMETRANS-RXN: SER + THF <=> GLY + METHYLENE-THF
352. GLYOXIII-RXN: WATER + METHYL-GLYOXAL => L-LACTATE + PROTON
353. GLYOXYLATE-REDUCTASE-NADP+-RXN: GLYCOLLATE + NADP <=> NADPH + GLYOX
354. GLYRIBONUCSYN-RXN: 5-P-BETA-D-RIBOSYL-AMINE + GLY + ATP => ADP + PROTON + Pi + 5-PHOSPHO-RIBOSYL-GLYCINEAMIDE
355. GMKALT-RXN: DGMP + ATP <=> DGDP + ADP
356. GMP-SYN-GLUT-RXN: GLN + WATER + ATP + XANTHOSINE-5-PHOSPHATE => PPI + 2 PROTON + AMP + GMP + GLT
357. GMP-SYN-NH3-RXN: AMMONIUM + ATP + XANTHOSINE-5-PHOSPHATE => PPI + 2 PROTON + AMP + GMP
358. GPH-RXN: WATER + CPD-67 => GLYCOLLATE + Pi
359. GPPSYN-RXN: CPD-4211 + DELTA3-ISOPENTENYL-PP <=> PPI + GERANYL-PP
360. GSAAMINOTRANS-RXN: GLUTAMATE-1-SEMIALDEHYDE <=> 5-AMINO-LEVULINATE
361. GTP-CYCLOHYDRO-I-RXN: GTP + WATER <=> FORMATE + PROTON + DIHYDRONEOPTERIN-P3
362. GTP-CYCLOHYDRO-II-RXN: 3 WATER + GTP <=> FORMATE + PPI + 2 PROTON + DIAMINO-OH-PHOSPHORIBOSYLAMINO-PYR
363. GTPPYPHOSKIN-RXN: GTP + ATP => AMP + GDP-TP
364. GTP_tx: GTP => x_GTP
365. GUANIDINOBUTANAMIDE-NH3-RXN: WATER + 4-GUANIDO-BUTYRAMIDE => AMMONIUM + CPD-592
366. GUANPRIBOSYLTRAN-RXN: GUANINE + PRPP => PPI + GMP
367. GUANYL-KIN-RXN: GMP + ATP <=> GDP + ADP
368. Gln_tx: GLN => x_GLN
369. Glt_tx: GLT => x_GLT
370. Gly_tx: GLY => x_GLY
371. H2NEOPTERINALDOL-RXN: DIHYDRO-NEO-PTERIN <=> AMINO-OH-HYDROXYMETHYL-DIHYDROPTERIDINE + GLYCOLALDEHYDE
372. H2NEOPTERINP3PYROPHOSPHOHYDRO-RXN: WATER + DIHYDRONEOPTERIN-P3 <=> DIHYDRONEOPTERIN-P + PPI + PROTON
373. H2PTERIDINEPYROPHOSPHOKIN-RXN: AMINO-OH-HYDROXYMETHYL-DIHYDROPTERIDINE + ATP <=> AMP + DIHYDROPTERIN-CH2OH-PP + PROTON
374. H2PTEROATESYNTH-RXN: P-AMINO-BENZOATE + DIHYDROPTERIN-CH2OH-PP <=> PPI + 7-8-DIHYDROPTEROATE
375. HCAMULTI-RXN: NADH + PROTON + OXYGEN-MOLECULE + 3-PHENYLPROPIONATE => NAD + CARBOXYETHYL-3-5-CYCLOHEXADIENE-1-2-DIOL
376. HEMN-RXN: COPROPORPHYRINOGEN_III + 2 S-ADENOSYLMETHIONINE <=> PROTOPORPHYRINOGEN + 2 CARBON-DIOXIDE + 2 MET + 2 CH33ADO
377. HISTALDEHYD-RXN: NAD + WATER + HISTIDINAL <=> NADH + 2 PROTON + HIS
378. HISTAMINOTRANS-RXN: GLT + IMIDAZOLE-ACETOL-P <=> 2-KETOGLUTARATE + L-HISTIDINOL-P
379. HISTCYCLOHYD-RXN: WATER + PHOSPHORIBOSYL-AMP <=> PHOSPHORIBOSYL-FORMIMINO-AICAR-P
380. HISTIDINE-AMMONIA-LYASE-RXN: HIS <=> UROCANATE + AMMONIUM
381. HISTIDPHOS-RXN: WATER + L-HISTIDINOL-P <=> HISTIDINOL + Pi
382. HISTOLDEHYD-RXN: HISTIDINOL + NAD <=> NADH + PROTON + HISTIDINAL
383. HISTPRATPHYD-RXN: WATER + PHOSPHORIBOSYL-ATP <=> PPI + PHOSPHORIBOSYL-AMP + 2 PROTON
384. HOMOCYSMET-RXN: CPD-1302 + HOMO-CYS + 4 PROTON <=> MET + CPD-1301
385. HOMOCYSMETB12-RXN: HOMO-CYS + 5-METHYL-THF => THF + MET
386. HOMOCYSTEINE-DESULFHYDRASE-RXN: HOMO-CYS <=> 2-OXOBUTANOATE + HS + AMMONIUM
387. HOMOSERDEAM-RXN: HOMO-SER <=> 2-OXOBUTANOATE + AMMONIUM
388. HOMOSERDEHYDROG-RXN-(NAD): PROTON + NADH + L-ASPARTATE-SEMIALDEHYDE => HOMO-SER + NAD
389. HOMOSERDEHYDROG-RXN-(NADP): NADPH + PROTON + L-ASPARTATE-SEMIALDEHYDE => NADP + HOMO-SER
390. HOMOSERKIN-RXN: HOMO-SER + ATP => O-PHOSPHO-L-HOMOSERINE + ADP
391. HOMSUCTRAN-RXN: SUC-COA + HOMO-SER => CO-A + O-SUCCINYL-L-HOMOSERINE
392. HYDROXYMETHYLGLUTARYL-COA-LYASE-RXN: 3-HYDROXY-3-METHYL-GLUTARYL-COA <=> ACETYL-COA + 3-KETOBUTYRATE
393. HYPOXANPRIBOSYLTRAN-RXN: PRPP + HYPOXANTHINE <=> IMP + PPI
394. His_tx: HIS => x_HIS
395. IGPSYN-RXN: CARBOXYPHENYLAMINO-DEOXYRIBULOSE-P + PROTON <=> WATER + INDOLE-3-GLYCEROL-P + CARBON-DIOXIDE
396. IMIDAZOLONEPROPIONASE-RXN: 4-IMIDAZOLONE-5-PROPIONATE + WATER <=> N-FORMIMINO-L-GLUTAMATE